Sincalide
Rattus norvegicus, Comparative Toxicogenomics Database, MeSH D012844

Sincalide results in increased phosphorylation of protein:
- Crk (PMID 16187300)

Sincalide binds to protein:
- Rxra (PMID 31566444)

Interactions in context:
- [Palmitic Acid co-treated with Sincalide] results in increased expression of CEBPA mRNA (PMID 26873426)
- [Palmitic Acid co-treated with Sincalide] results in increased expression of CEBPA protein (PMID 26873426)
- Quercetin inhibits the reaction [[Sincalide co-treated with Palmitic Acid] results in increased expression of CEBPA protein] (PMID 26873426)
- [Palmitic Acid co-treated with Sincalide] results in increased expression of CEBPB mRNA (PMID 26873426)
- [Palmitic Acid co-treated with Sincalide] results in increased expression of CEBPB protein (PMID 26873426)
- Quercetin inhibits the reaction [[Sincalide co-treated with Palmitic Acid] results in increased expression of CEBPB protein] (PMID 26873426)
- 1,2-bis(2-aminophenoxy)ethane N,N,N',N'-tetraacetic acid acetoxymethyl ester inhibits the reaction [Sincalide results in increased phosphorylation of CRK protein] (PMID 16187300)
- Egtazic Acid inhibits the reaction [Sincalide results in increased phosphorylation of CRK protein] (PMID 16187300)
- Thapsigargin inhibits the reaction [Sincalide results in increased phosphorylation of CRK protein] (PMID 16187300)
- [Palmitic Acid co-treated with Sincalide] results in increased expression of ERN1 mRNA (PMID 26873426)
- [Palmitic Acid co-treated with Sincalide] results in increased expression of ERN1 protein (PMID 26873426)
- Quercetin inhibits the reaction [[Sincalide co-treated with Palmitic Acid] results in increased expression of ERN1 protein] (PMID 26873426)
- [Palmitic Acid co-treated with Sincalide] results in increased expression of IL1B mRNA (PMID 26873426)
- [Palmitic Acid co-treated with Sincalide] results in increased expression of IL1B protein (PMID 26873426)
- Quercetin inhibits the reaction [[Sincalide co-treated with Palmitic Acid] results in increased expression of IL1B protein] (PMID 26873426)
- [Palmitic Acid co-treated with Sincalide] results in increased expression of IL6 mRNA (PMID 26873426)
- [Palmitic Acid co-treated with Sincalide] results in increased expression of IL6 protein (PMID 26873426)
- Quercetin inhibits the reaction [[Sincalide co-treated with Palmitic Acid] results in increased expression of IL6 protein] (PMID 26873426)
- [Palmitic Acid co-treated with Sincalide] results in increased degradation of NFKBIA protein (PMID 26873426)
- Quercetin inhibits the reaction [[Sincalide co-treated with Palmitic Acid] results in increased degradation of NFKBIA protein] (PMID 26873426)
- [Palmitic Acid co-treated with Sincalide] results in increased degradation of NFKBIB protein (PMID 26873426)
- Quercetin inhibits the reaction [[Sincalide co-treated with Palmitic Acid] results in increased degradation of NFKBIB protein] (PMID 26873426)
- [Palmitic Acid co-treated with Sincalide] results in increased expression of TNF mRNA (PMID 26873426)
- [Palmitic Acid co-treated with Sincalide] results in increased expression of TNF protein (PMID 26873426)
- Quercetin inhibits the reaction [[Sincalide co-treated with Palmitic Acid] results in increased expression of TNF protein] (PMID 26873426)
- [Palmitic Acid co-treated with Sincalide] results in increased expression of XBP1 mRNA alternative form (PMID 26873426)
- [Palmitic Acid co-treated with Sincalide] results in increased expression of XBP1 protein alternative form (PMID 26873426)
- Quercetin inhibits the reaction [[Sincalide co-treated with Palmitic Acid] results in increased expression of XBP1 protein alternative form] (PMID 26873426)

Effects on cell and tissue processes:
- [Palmitic Acid co-treated with Sincalide] results in increased pancreatic amylase secretion, in Pancreas, Exocrine, Acinar Cells, Cells, Cultured (PMID 26873426)
- [Palmitic Acid co-treated with Sincalide] results in increased positive regulation of cell death, in Pancreas, Exocrine, Acinar Cells, Cells, Cultured (PMID 26873426)
- Sincalide inhibits the reaction [Morphine results in decreased positive regulation of dendritic spine maintenance], in CA1 Region, Hippocampal (PMID 24309294)
- Sincalide results in increased positive regulation of DNA-binding transcription factor activity, in Pituitary Gland, Cell Line, Tumor (PMID 31566444)
- L 365260 inhibits the reaction [Sincalide inhibits the reaction [Morphine results in decreased positive regulation of long-term synaptic potentiation]], in Dentate Gyrus, Neurons (PMID 24309294)
- L 365260 inhibits the reaction [Sincalide results in increased positive regulation of long-term synaptic potentiation], in Dentate Gyrus, Neurons (PMID 24309294)
- Sincalide inhibits the reaction [Morphine results in decreased positive regulation of long-term synaptic potentiation], in Dentate Gyrus, Neurons (PMID 24309294)
- Sincalide results in increased positive regulation of long-term synaptic potentiation, in Dentate Gyrus, Neurons (PMID 24309294)
- [Palmitic Acid co-treated with Sincalide] results in increased positive regulation of NIK/NF-kappaB signaling, in Pancreas, Exocrine, Acinar Cells, Cells, Cultured (PMID 26873426)
- [[Palmitic Acid co-treated with Sincalide] results in increased positive regulation of NIK/NF-kappaB signaling] which affects the localization of RELA protein, in Pancreas, Exocrine, Acinar Cells, Cells, Cultured (PMID 26873426)
- Quercetin inhibits the reaction [[Sincalide co-treated with Palmitic Acid] results in increased positive regulation of NIK/NF-kappaB signaling], in Pancreas, Exocrine, Acinar Cells, Cells, Cultured (PMID 26873426)
- Quercetin inhibits the reaction [[[Sincalide co-treated with Palmitic Acid] results in increased positive regulation of NIK/NF-kappaB signaling] which results in increased localization of RELA protein], in Pancreas, Exocrine, Acinar Cells, Cells, Cultured (PMID 26873426)
